Photodynamic Therapy Induced Cell Death Mechanisms in Breast Cancer
Photodynamic Therapy Induced Cell Death Mechanisms in Breast Cancer. Dimakatso R. Mokoena, et al. Int J Mol Sci. 2021 Oct;22(19):10506. PMC8508861, F3

PDT activation of the apoptotic and necrotic pathways. During PDT, the PS becomes activated from its singlet ground state to its excited singlet state. With continued light irradiation the PS undergoes an intersystem, crossing to its excited triplet state. Two types of reactions can occur depending on the availability of free radicals and molecular oxygen. These include type I and type II reactions. In type I, photo-oxidation occurs with the use of free radicals, while in type II reactions it occurs with the use of molecular oxygen. The apoptotic pathway will take place via the intrinsic or extrinsic pathway. Intrinsic pathway results from DNA fragmentation and ER stress. Extrinsic pathway is activated by the death ligand on the membrane surface. Necrosis will occur due to ATP depletion.

Automatic matches of the figure's words to Homo sapiens gene names (unchecked): BID, BAX, FADD, TRADD
Automatic matches of the figure's words to Mus musculus gene names (unchecked): Bid, Bax, Fadd, Tradd
